Organism: Homo sapiens

Regulation collected from pathway and interaction resources:
- GJA1 (Gap junction alpha-1 protein) acts on [this gene product] [CellChatDB, CellPhoneDB, HPRD, SPIKE; PMID 15094344, 32532966, 11557558, 16189514]
- GJA3 (Gap junction alpha-3 protein) acts on [this gene product] [CellChatDB, CellPhoneDB; PMID 15094344, 32532966]
- [this gene product] ([this gene product]) acts on [this gene product] [CellChatDB, CellPhoneDB; PMID 15094344, 32532966]
- GJC1 (Gap junction gamma-1 protein) acts on [this gene product] [CellChatDB, CellPhoneDB; PMID 15094344, 32532966]
- PRKACA (cAMP-dependent protein kinase catalytic subunit alpha) activates [this gene product] [HPRD, HPRD-phos, PhosphoPoint, PhosphoSite, SIGNOR, iPTMnet; PMID 10728420]
- SP1 (Transcription factor Sp1) induces transcription of [this gene product] [ExTRI, GEREDB, NTNU.Curated; PMID 11890673, 15537493, 17050003, 18463230]
- NKX2-5 (Homeobox protein Nkx-2.5) induces transcription of [this gene product] [ExTRI, GOA; PMID 15158141, 15537493, 15649947]
- TBX5 (T-box transcription factor TBX5) induces transcription of [this gene product] [ExTRI, TRRUST, DoRothEA confidence D; PMID 15158141, 15537493, 18451335]
- GATA4 (Transcription factor GATA-4) induces transcription of [this gene product] [ExTRI, NTNU.Curated; PMID 15537493, 17050003]
- SP3 (Transcription factor Sp3) induces transcription of [this gene product] [ExTRI, NTNU.Curated; PMID 10912461, 11890673]
- CTNNB1 (Catenin beta-1) represses transcription of [this gene product] [TFactS; PMID 16132617]
- IRX3 (Iroquois-class homeodomain protein IRX-3) induces transcription of [this gene product] [ExTRI, NTNU.Curated; PMID 21825130]
- TBX2 (T-box transcription factor TBX2) induces transcription of [this gene product] [GOA; PMID 15459098]
- Phosphorylation at Ser120 by PRKACA [HPRD, KEA, PhosphoSite, SIGNOR; PMID 10728420]
- Phosphorylation at Ser345 by PRKACA [HPRD, KEA, SIGNOR; PMID 10728420]

Intercellular roles and location: cell surface ligand, gap junction, plasma membrane, receptor, transmembrane

Target: GJA5
Identifier: P36382
Protein name: Gap junction alpha-5 protein